pink1 (ZFIN:ZDB-GENE-041212-53)
GO-CAM causal activity model. Organism: Danio rerio.

Annotated activities:
- pink1 acts causally upstream of or within autophagy of mitochondrion [mutant phenotype: PMID 28366621]
- pink1 acts causally upstream of or within mitochondrion organization [mutant phenotype: PMID 24027110]
- pink1 acts causally upstream of or within dopaminergic neuron differentiation [mutant phenotype: PMID 24027110]
- pink1 acts causally upstream of or within nucleate erythrocyte development [mutant phenotype: PMID 23454196]
- pink1 acts causally upstream of or within semicircular canal development [mutant phenotype: PMID 19320994]
- pink1 acts causally upstream of or within neuron apoptotic process [mutant phenotype: PMID 18701682]
- pink1 acts causally upstream of or within regulation of reactive oxygen species metabolic process [mutant phenotype: PMID 23454196]
- pink1 acts causally upstream of or within regulation of vascular endothelial growth factor signaling pathway [mutant phenotype: PMID 23454196]
Other statements:
- pink1 (located in cytosol) [direct assay: PMID 18701682]
- pink1 (located in mitochondrion) [direct assay: PMID 18701682]